VSIG4
Organism: Homo sapiens
Protein name: V-set and immunoglobulin domain-containing protein 4

Receptors in cell-cell communication lists:
KIR2DL5A (Killer cell immunoglobulin-like receptor 2DL5A): listed by Cellinker (via LIANA), NicheNet v2